A compound

## Properties
  Formula: C22H33NO2
  Exact mass: 343.2511
  Mol weight: 343.50

## Classification
  Phytochemical compounds > Alkaloids > Alkaloids derived by amination reactions > Steroid alkaloids

Name of this compound: Paravallarine
KEGG compound C10814

## Cross-references
  CAS: 510-31-6
  PubChem: 12997
  KNApSAcK: C00002255
  NIKKAJI: J14.003A
